Candidate Homo sapiens genes, from OCR of the figure and alias matching: VEGFC, FLT4, VEGFA

Caption: Lymph nodes are the most common site for the metastatic spread of tumor cells, and tumor propagation to lymph nodes is one of the main prognostic indicators. As tumor cells reach the sentinel lymph node, they will spread into distant lymph nodes and other organs. (A) One of the mechanisms of tumor-associated lymphangiogenesis involves the release of VEGF-C or VEGF-D by tumor cells or TAMs, stimulating the growth of additional peritumoral (and, in some cases, also intratumoral) lymphatic vessels and the dilation of pre-existing lymphatic vessels. This in turn facilitates the entry of tumor cells into the lumen of the lymphatic vessels, possibly via interactions between tumor cells and LECs. Therefore, inhibition of tumor lymphangiogenesis by blocking the VEGF-C/VEGFR-3 signaling pathway could be an efficient approach aimed to suppress lymph node metastasis. (B) Lymph node lymphangiogenesis has also been shown recently to promote tumor metastasis. In this case, growth factors such as VEGF-C or VEGF-A produced by the primary tumor can act at a distance by inducing lymphangiogenesis in the sentinel lymph node prior to the arrival of the first metastatic cells and, eventually, promoting additional cancer metastasis to distant lymph nodes and organs.
Paper: Current views on the function of the lymphatic vasculature in health and disease. Yingdi Wang, et al. Genes Dev. 2010 Oct 1;24(19):2115-2126. PMC2947764, F3
Pathway figure: Lymph nodes are the most common site for the metastatic spread of tumor cells, and tumor propagation to lymph nodes is one of the main prognostic indicators
